Reaction: NAD+ + D-Mannitol 1-phosphate <-> beta-D-Fructose 6-phosphate + NADH + H+ (SABIO-RK)